Pathway figure: Gene divergence and pathway duplication in the metabolic network of yeast and digital organisms
Paper: Gene divergence and pathway duplication in the metabolic network of yeast and digital organisms. P. Gerlee, et al. J R Soc Interface. 2009 Dec 6;6(41):1233-1245. PMC2817152
Candidate Homo sapiens genes, from OCR of the figure and alias matching: PRRC2A, XDH

Caption: Examples of pathway duplication in (a) Avida and (b–d) yeast. (a) The evolution of the FGA within one lineage of digital organisms. These FGAs show that the instructions first involved in the AND function also contribute to the NAND function and the NOT function. With respect to the instructions that constitute them, it seems that the two subsequent functions are partial copies of the AND function, or in other words that the AND function has been duplicated to form the two other functions. (b–d) Three pairs of pathways which suggest a similar type of function duplication in yeast (downloaded from http://www.yeastgenome.org/, 18 October 2008; ). (b)(i) 4-Aminobutyrate degradation and (ii) glutamate degradation I; (c)(i) isoleucine biosynthesis and (ii) valine biosynthesis; (d)(i) fructose degradation and (ii) mannose degradation. In all these examples, the larger pathway was probably formed through the addition of one or two genes.
